MNXR181187: alcohol dehydrogenase [NAD(P)+]

Reaction: NADH (MNXM10) + (2E)-geranial (MNXM1368412) = (1S,5R)-carveol (MNXM1371224) + NAD(+) (MNXM8)
Not balanced or not checked.
EC numbers: 1.1.1.71 (alcohol dehydrogenase [NAD(P)(+)])

The same reaction in each source database:
- ModelSEED rxn35851 (alcohol dehydrogenase [NAD(P)+]; ALCOHOL-DEHYDROGENASE-NADP+-RXN.c.metaexp.CPD-10051_GERANIAL_NAD_NADH; alcohol dehydrogenase [NAD(P)]; alcohol:NAD(P)+ oxidoreductase; aldehyde reductase (NADPH/NADH); retinal reductase): NAD + H+ + (-)-trans-Carveol = NADH + Geranial
